Pathway: Melanogenesis
KEGG reference pathway map04916
Class: Organismal Systems > Endocrine system

Cutaneous melanin pigment plays a critical role in camouflage, mimicry, social communication, and protection against harmful effects of solar radiation. Melanogenesis is under complex regulatory control by multiple agents. The most important positive regulator of melanogenesis is the MC1 receptor with its ligands melanocortic peptides. MC1R activates the cyclic AMP (cAMP) response-element binding protein (CREB). Increased expression of MITF and its activation by phosphorylation (P) stimulate the transcription of tyrosinase (TYR), tyrosinase-related protein 1 (TYRP1), and dopachrome tautomerase (DCT), which produce melanin. Melanin synthesis takes place within specialized intracellular organelles named melanosomes. Melanin-containing melanosomes then move from the perinuclear region to the dendrite tips and are transferred to keratinocytes by a still not well-characterized mechanism.

Interactions and regulation
- POMC activates MC1R.
- MC1R activates GNAS.
- GNAS activates ADCY1 group (ADCY1, ADCY2, ADCY3, ADCY4, ADCY5, ADCY6, ADCY7, ADCY8, ADCY9).
- WNT2 group (WNT2, WNT3, WNT4, WNT5, WNT6, WNT7, WNT8, WNT9, WNT10, WNT11, WNT16, WNT1) activates FZD2 group (FZD2, FZD3, FZD4, FZD5_8, FZD6, FZD1_7, FZD9_10) by phosphorylation.
- FZD2 group activates GNAO/GNAQ by phosphorylation.
- GNAO/GNAQ activates DVL by phosphorylation.
- DVL inhibits GSK3B.
- GSK3B inhibits CTNNB1 by phosphorylation.
- CTNNB1 activates TCF7 group (TCF7, TCF7L1, TCF7L2, LEF1).
- TCF7 group induces expression of MITF.
- ASIP inhibits MC1R.
- PKA activates the complex of EP300 + CREB1/CREB3 by phosphorylation.
- The complex of EP300 + CREB1/CREB3 induces expression of MITF.
- KITLG activates KIT.
- KIT activates HRAS/KRAS/NRAS.
- HRAS/KRAS/NRAS activates RAF1.
- RAF1 activates MAP2K1/MAP2K2 by phosphorylation.
- MAP2K1/MAP2K2 activates ERK by phosphorylation.
- ERK activates MITF by phosphorylation.
- MITF induces expression of TYR, TYRP1 and DCT.
- EDN1 activates EDNRB.
- EDNRB activates GNAO/GNAI.
- GNAO/GNAI activates PLCB.
- PLCB is linked to CALM via Calcium cation.
- PLCB is linked to PRKCA/PRKCB/PRKCG via Diacylglycerol.
- CALM activates CAMK2.
- PRKCA/PRKCB/PRKCG acts indirectly on PKA.
- PRKCB activates TYR by phosphorylation.
- L-Tyrosine acts indirectly on Melanin.

Orthologs on the map
- wingless-type MMTV integration site family, member 2 (WNT2, K00182): human WNT2, WNT2B
- wingless-type MMTV integration site family, member 3 (WNT3, K00312): human WNT3, WNT3A
- wingless-type MMTV integration site family, member 4 (WNT4, K00408): human WNT4
- wingless-type MMTV integration site family, member 5 (WNT5, K00444): human WNT5A, WNT5B
- wingless-type MMTV integration site family, member 6 (WNT6, K00445): human WNT6
- tyrosinase (TYR, K00505) [EC 1.14.18.1]: human TYR
- tyrosinase-related protein 1 (TYRP1, K00506) [EC 1.14.18.-]: human TYRP1
- wingless-type MMTV integration site family, member 7 (WNT7, K00572): human WNT7A, WNT7B
- wingless-type MMTV integration site family, member 8 (WNT8, K00714): human WNT8A, WNT8B
- wingless-type MMTV integration site family, member 9 (WNT9, K01064): human WNT9A, WNT9B
- wingless-type MMTV integration site family, member 10 (WNT10, K01357): human WNT10B, WNT10A
- wingless-type MMTV integration site family, member 11 (WNT11, K01384): human WNT11
- wingless-type MMTV integration site family, member 16 (WNT16, K01558): human WNT16
- dopachrome tautomerase (DCT, K01827) [EC 5.3.3.12]: human DCT
- catenin beta 1 (CTNNB1, K02105): human CTNNB1
- calmodulin (CALM, K02183): human CALML6, CALML5, CALM1, CALM2, CALM3, CALML3, CALML4; budding yeast CMD1
- frizzled 2 (FZD2, K02235): human FZD2
- frizzled 3 (FZD3, K02329): human FZD3
- segment polarity protein dishevelled (DVL, K02353): human DVL1, DVL2, DVL3
- frizzled 4 (FZD4, fz4, K02354): human FZD4
- frizzled 5/8 (FZD5_8, fz2, K02375): human FZD5, FZD8
- frizzled 6 (FZD6, K02376): human FZD6
- frizzled 1/7 (FZD1_7, fz, K02432): human FZD1, FZD7
- transcription factor 7 (TCF7, TCF-1, K02620): human TCF7
- classical protein kinase C alpha type (PRKCA, K02677) [EC 2.7.11.13]: human PRKCA, PRKCB, PRKCG; budding yeast PKC1
- GTPase HRas (HRAS, K02833): human HRAS
- frizzled 9/10 (FZD9_10, CD349_50, K02842): human FZD10, FZD9
- glycogen synthase kinase 3 beta (GSK3B, K03083) [EC 2.7.11.26]: human GSK3B
- wingless-type MMTV integration site family, member 1 (WNT1, K03209): human WNT1
- endothelin receptor type B (EDNRB, K04198): human EDNRB
- melanocortin 1 receptor (MC1R, K04199): human MC1R
- protein kinase A (PKA, K04345) [EC 2.7.11.11]: human PRKACA, PRKACB, PRKACG, PRKX; budding yeast TPK1, TPK3, TPK2
- RAF proto-oncogene serine/threonine-protein kinase (RAF1, K04366) [EC 2.7.11.1]: human RAF1
- mitogen-activated protein kinase kinase 1 (MAP2K1, MEK1, K04368) [EC 2.7.12.2]: human MAP2K1
- mitogen-activated protein kinase kinase 2 (MAP2K2, MEK2, K04369) [EC 2.7.12.2]: human MAP2K2
- mitogen-activated protein kinase 1/3 (ERK, MAPK1_3, K04371) [EC 2.7.11.24]: human MAPK1, MAPK3; budding yeast FUS3, KSS1
- transcription factor 7-like 1 (TCF7L1, K04490): human TCF7L1
- transcription factor 7-like 2 (TCF7L2, K04491): human TCF7L2
- lymphoid enhancer-binding factor 1 (LEF1, K04492): human LEF1
- E1A/CREB-binding protein (EP300, CREBBP, K04498) [EC 2.3.1.48]: human CREBBP, EP300
- calcium/calmodulin-dependent protein kinase (CaM kinase) II (CAMK2, K04515) [EC 2.7.11.17]: human CAMK2A, CAMK2B, CAMK2D, CAMK2G
- guanine nucleotide-binding protein G(o) subunit alpha (GNAO, G-ALPHA-O, K04534): human GNAO1
- guanine nucleotide-binding protein G(i) subunit alpha (GNAI, K04630): human GNAI1, GNAI2, GNAI3; budding yeast GPA2
- guanine nucleotide-binding protein G(s) subunit alpha (GNAS, K04632): human GNAS
- guanine nucleotide-binding protein G(q) subunit alpha (GNAQ, K04634): human GNAQ
- proto-oncogene tyrosine-protein kinase Kit (KIT, SCFR, K05091) [EC 2.7.10.1]: human KIT
- proopiomelanocortin (POMC, K05228): human POMC
- KIT ligand (KITLG, K05461): human KITLG
- phosphatidylinositol phospholipase C, beta (PLCB, K05858) [EC 3.1.4.11]: human PLCB1, PLCB2, PLCB3, PLCB4
- cyclic AMP-responsive element-binding protein 1 (CREB1, K05870): human CREB1
- GTPase KRas (KRAS, KRAS2, K07827): human KRAS; budding yeast RAS2, RAS1
- GTPase NRas (NRAS, K07828): human NRAS
- adenylate cyclase 1 (ADCY1, K08041) [EC 4.6.1.1]: human ADCY1
- adenylate cyclase 2 (ADCY2, K08042) [EC 4.6.1.1]: human ADCY2
- adenylate cyclase 3 (ADCY3, K08043) [EC 4.6.1.1]: human ADCY3
- adenylate cyclase 4 (ADCY4, K08044) [EC 4.6.1.1]: human ADCY4
- adenylate cyclase 5 (ADCY5, K08045) [EC 4.6.1.1]: human ADCY5
- adenylate cyclase 6 (ADCY6, K08046) [EC 4.6.1.1]: human ADCY6
- adenylate cyclase 7 (ADCY7, K08047) [EC 4.6.1.1]: human ADCY7
- adenylate cyclase 8 (ADCY8, K08048) [EC 4.6.1.1]: human ADCY8
- adenylate cyclase 9 (ADCY9, K08049) [EC 4.6.1.1]: human ADCY9
- agouti signaling protein (ASIP, K08725): human ASIP
- cyclic AMP-responsive element-binding protein 3 (CREB3, K09048): human CREB3, CREB3L4, CREB3L2, CREB3L3, CREB3L1
- microphthalmia-associated transcription factor (MITF, K09455): human MITF
- endothelin-1 (EDN1, K16366): human EDN1
- classical protein kinase C beta type (PRKCB, K19662) [EC 2.7.11.13]: human PRKCB
- classical protein kinase C gamma type (PRKCG, K19663) [EC 2.7.11.13]: human PRKCG

Compounds
- Calcium cation (C00076)
- L-Tyrosine (C00082)
- Diacylglycerol (C00165)
- 3',5'-Cyclic AMP (C00575)
- D-myo-Inositol 1,4,5-trisphosphate (C01245)
- Melanin (C05606)

Related pathways
- Tyrosine metabolism (map00350)
- MAPK signaling pathway (map04010)
- Wnt signaling pathway (map04310)
- Melanoma (map05218)

References
- Slominski A et al. Melanin pigmentation in mammalian skin and its hormonal regulation. Physiol Rev 84:1155-228 (2004) doi:10.1152/physrev.00044.2003
- Busca R and Ballotti R. Cyclic AMP a key messenger in the regulation of skin pigmentation. Pigment Cell Res 13:60-9 (2000) doi:10.1034/j.1600-0749.2000.130203.x
- Imokawa G. Autocrine and paracrine regulation of melanocytes in human skin and in pigmentary disorders. Pigment Cell Res 17:96-110 (2004) doi:10.1111/j.1600-0749.2003.00126.x
- Wikberg JE et al. New aspects on the melanocortins and their receptors. Pharmacol Res 42:393-420 (2000) doi:10.1006/phrs.2000.0725
- Chin L. The genetics of malignant melanoma: lessons from mouse and man. Nat Rev Cancer 3:559-70 (2003) doi:10.1038/nrc1145
- Miller AJ and Mihm MC Jr. Melanoma. N Engl J Med 355:51-65 (2006) doi:10.1056/NEJMra052166
- Saito H et al. Microphthalmia-associated transcription factor in the Wnt signaling pathway. Pigment Cell Res 16:261-5 (2003) doi:10.1034/j.1600-0749.2003.00039.x
- Imokawa G et al. The role of endothelin-1 in epidermal hyperpigmentation and signaling mechanisms of mitogenesis and melanogenesis. Pigment Cell Res 10:218-28 (1997) PMID:9263329
- Park HY and Gilchrest BA. Signaling pathways mediating melanogenesis. Cell Mol Biol (Noisy-le-grand) 45:919-30 (1999)
- Park HY et al. Protein kinase C-beta activates tyrosinase by phosphorylating serine residues in its cytoplasmic domain. J Biol Chem 274:16470-8 (1999) doi:10.1074/jbc.274.23.16470
- Sturm RA et al. Human pigmentation genes: identification, structure and consequences of polymorphic variation. Gene 277:49-62 (2001) doi:10.1016/S0378-1119(01)00694-1
- Hearing VJ. The melanosome: the perfect model for cellular responses to the environment. Pigment Cell Res 13 Suppl 8:23-34 (2000) doi:10.1034/j.1600-0749.13.s8.7.x
- Molina DM et al. Characterization of an ERK-binding domain in microphthalmia-associated transcription factor and differential inhibition of ERK2-mediated substrate phosphorylation. J Biol Chem 280:42051-60 (2005) doi:10.1074/jbc.M510590200
- PubMed ids linked to this entry: 10347209, 10643996, 10841026, 11023702, 11041354, 11602344, 12753399, 12894244, 15016298, 15383650, 16246839, 16822996, 9263329
